(Gal)2 (GlcNAc)1 (S)1
KEGG glycan G08273

## Properties
Mass: 625.6
Composition: (Gal)2 (GlcNAc)1 (S)1

## Cross-references
CCSD
GlyTouCan: G25207ZU
JCGGDB: JCGG-STR013869
